CDH1
Type: protein
Organism: Homo sapiens
Identifier: P12830
Protein name: Cadherin-1

Targets:
- CDH1 down-regulates Epithelial-mesenchymal_transition (phenotype) (indirect). PMID 15601859
- CDH1 up-regulates AE/b7 integrin (complex) by binding. PMID 7969453
- CDH1 up-regulates the activity of APC-c (complex) by binding. PMID 18662541
- CDH1 up-regulates CTNNA1 by binding. PMID 24336504
- CDH1 up-regulates the activity of CTNNB1 by binding. PMID 21255999
- CDH1 up-regulates LRP6 by binding. PMID 20940130
- CDH1 up-regulates the activity of α-Catenin (protein family) by binding. PMID 24336504
- CDH1 destabilizes FBXO31 by binding. PMID 29343641